MNXR167160: tRNA 4-demethylwyosine synthase (AdoMet-dependent)

Reaction: 4-demethylwyosine(37) in tRNA(Phe) (MNXM1089944) + 5'-deoxyadenosine (MNXM1103313) + CO2 (MNXM13) + L-methionine (MNXM738804) + H2O (WATER) = N(1)-methylguanosine(37) in tRNA(Phe) (MNXM1089945) + S-adenosyl-L-methionine (MNXM1363767) + pyruvate (MNXM23)
Not balanced or not checked.
Compounds:
- 4-demethylwyosine(37) in tRNA(Phe) (MNXM1089944; rheaG:10164)
- 5'-deoxyadenosine (MNXM1103313; chebi:17319), C10H13N5O3, charge 0, SMILES C[C@H]1O[C@@H](N2C=NC3=C2N=CN=C3N)[C@H](O)[C@@H]1O
- CO2 (MNXM13; chebi:16526), CO2, charge 0, SMILES O=C=O
- L-methionine (MNXM738804; chebi:57844), C5H11NO2S, charge 0, SMILES CSCC[C@H]([NH3+])C(=O)[O-]
- H2O (WATER; mnx:WATER), H2O, charge 0, SMILES [H]O[H]
- N(1)-methylguanosine(37) in tRNA(Phe) (MNXM1089945; rheaG:10165)
- S-adenosyl-L-methionine (MNXM1363767; chebi:59789), C15H23N6O5S, charge 1, SMILES C[S+](CC[C@H]([NH3+])C(=O)[O-])C[C@H]1O[C@@H](N2C=NC3=C2N=CN=C3N)[C@H](O)[C@@H]1O
- pyruvate (MNXM23; chebi:15361), C3H3O3, charge -1, SMILES CC(=O)C(=O)[O-]
EC numbers: 4.1.3.44 (tRNA 4-demethylwyosine synthase (AdoMet-dependent))

The same reaction in each source database:
- Rhea 36347: N(1)-methylguanosine(37) in tRNA(Phe) + pyruvate + S-adenosyl-L-methionine = 4-demethylwyosine(37) in tRNA(Phe) + 5'-deoxyadenosine + L-methionine + CO2 + H2O
